Pathway: chorismate biosynthesis
Organism: Amycolatopsis methanolica

Class: Metabolic intermediate biosynthesis

Sub-pathway: chorismate from D-erythrose 4-phosphate and phosphoenolpyruvate
Step 1 of 7: Phospho-2-dehydro-3-deoxyheptonate aldolase, gene aroA, UniProt Q44093, EC 2.5.1.54
  D-erythrose 4-phosphate + phosphoenolpyruvate + H2O = 7-phospho-2-dehydro-3-deoxy-D-arabino-heptonate + phosphate [RHEA:14717]
  Location: Cytoplasm
Step 3 of 7: 3-dehydroquinate dehydratase, gene aroQ, UniProt P46380, EC 4.2.1.10
  3-dehydroquinate = 3-dehydroshikimate + H2O [RHEA:21096]
